One subsystem of iRM23NL: Genome-scale metabolic model of Rothia mucilaginosa DSM20746 (BioModels MODEL2310240001), a genome-scale metabolic model of Rothia mucilaginosa ATCC 25296: 16 reactions and 24 genes.

1. L-alanine transaminase, EC 2.6.1.2
   2-Oxoglutarate + L-Alanine <-> L-Glutamate + Pyruvate  (cytosol)
   Genes: ROTMU0001_RS04980 or dapC
   Rhea 19453, 19454; KEGG R00258; MetaNetX MNXR95698

2. Aspartate transaminase, EC 2.6.1.1
   2-Oxoglutarate + L-Aspartate <-> L-Glutamate + Oxaloacetate  (cytosol)
   Genes: ROTMU0001_RS04385
   Rhea 21824, 21825; KEGG R00355; MetaNetX MNXR96079

3. Glutamine synthetase, EC 6.3.1.2
   ATP + L-Glutamate + Ammonium -> ADP + L-Glutamine + H+ + Phosphate  (cytosol)
   Genes: glnA or glnA
   Rhea 16169, 16170; KEGG R00253; MetaNetX MNXR100024

4. Carbamoyl-phosphate synthase (glutamine-hydrolysing), EC 6.3.5.5
   2 ATP + L-Glutamine + H2O + Bicarbonate -> 2 ADP + Carbamoyl phosphate + L-Glutamate + 2 H+ + Phosphate  (cytosol)
   Genes: carB
   Rhea 18633, 18634; KEGG R00575; MetaNetX MNXR96485

5. Aspartate carbamoyltransferase, EC 2.1.3.2
   L-Aspartate + Carbamoyl phosphate -> N-Carbamoyl-L-aspartate + H+ + Phosphate  (cytosol)
   Genes: ROTMU0001_RS06155
   Rhea 20013, 20014; KEGG R01397; MetaNetX MNXR96080

6. Glutaminase, EC 1.4.1.13, 1.4.7.1, 3.5.1.2, 3.5.1.38, 4.3.3.6, 6.3.4.2, 6.3.5.2, 6.3.5.4, 6.3.5.5
   L-Glutamine + H2O -> L-Glutamate + Ammonium  (cytosol)
   Genes: ROTMU0001_RS02005
   Rhea 15889, 15890; KEGG R00256; MetaNetX MNXR100030

7. Glutamine phosphoribosyldiphosphate amidotransferase, EC 2.4.2.14
   L-Glutamine + H2O + 5-Phospho-alpha-D-ribose 1-diphosphate -> L-Glutamate + Diphosphate + 5-Phospho-beta-D-ribosylamine  (cytosol)
   Genes: purF
   Rhea 14905, 14906; KEGG R01072; MetaNetX MNXR100287

8. L-asparaginase, EC 3.5.1.1, 3.5.1.38, 3.5.5.4
   L-Asparagine + H2O -> L-Aspartate + Ammonium  (periplasm)
   Genes: ROTMU0001_RS03840 or WP_044141789.1
   Rhea 21016, 21017; KEGG R00485; MetaNetX MNXR96056

9. Glutaminase, EC 1.4.1.13, 1.4.7.1, 3.5.1.2, 3.5.1.38, 4.3.3.6, 6.3.4.2, 6.3.5.2, 6.3.5.4, 6.3.5.5
   L-Glutamine + H2O -> L-Glutamate + Ammonium  (periplasm)
   Genes: (gatB and gatA and gatC) or (pdxT and pdxS) or (carB and carA) or guaA or ROTMU0001_RS01250 or WP_044142247.1 or ROTMU0001_RS02005
   Rhea 15889, 15890; KEGG R00256; MetaNetX MNXR100030

10. 1-pyrroline-5-carboxylate dehydrogenase, EC 1.2.1.88, 1.5.1.12
   1-Pyrroline-5-carboxylate + 2 H2O + NAD+ -> L-Glutamate + H+ + NADH  (cytosol)
   Genes: ROTMU0001_RS01385
   Rhea 16417, 16418; KEGG R00707; MetaNetX MNXR102301

11. Succinate-semialdehyde dehydrogenase (NAD), EC 1.2.1.16, 1.2.1.24
   H2O + NAD+ + Succinic semialdehyde -> 2 H+ + NADH + Succinate  (cytosol)
   Genes: ROTMU0001_RS02370
   Rhea 13217, 13218; KEGG R00713; MetaNetX MNXR104540

12. Argininosuccinate lyase, EC 4.3.2.1
   N(omega)-(L-Arginino)succinate <-> L-Arginine + Fumarate  (cytosol)
   Rhea 24020, 24021; KEGG R01086; MetaNetX MNXR138059

13. Adenylsuccinate lyase, EC 4.3.2.2
   N6-(1,2-Dicarboxyethyl)-AMP -> AMP + Fumarate  (cytosol)
   Genes: purB
   Rhea 16853, 16854; KEGG R01083; MetaNetX MNXR95493

14. Adenylosuccinate synthase, EC 6.3.4.4
   L-Aspartate + GTP + IMP -> N6-(1,2-Dicarboxyethyl)-AMP + GDP + 2 H+ + Phosphate  (cytosol)
   Genes: ROTMU0001_RS08290
   Rhea 15753, 15754; KEGG R01135; MetaNetX MNXR95495

15. L-asparaginase, EC 3.5.1.1, 3.5.1.38, 3.5.5.4
   L-Asparagine + H2O -> L-Aspartate + Ammonium  (cytosol)
   Genes: ROTMU0001_RS03840 or WP_044141789.1
   Rhea 21016, 21017; KEGG R00485; MetaNetX MNXR96056

16. Asparagine synthetase, EC 6.3.1.1, 6.3.5.4
   L-Aspartate + ATP + Ammonium -> AMP + L-Asparagine + H+ + Diphosphate  (cytosol)
   Genes: ROTMU0001_RS00875
   Rhea 11372, 11373; KEGG R00483; MetaNetX MNXR96060

Genes: purB, ROTMU0001_RS08290, ROTMU0001_RS04980, dapC, ROTMU0001_RS03840, WP_044141789.1, ROTMU0001_RS00875, ROTMU0001_RS04385, carB, ROTMU0001_RS02005, gatB, gatA, gatC, pdxT, pdxS, carA, guaA, ROTMU0001_RS01250, WP_044142247.1, purF, ROTMU0001_RS01385, ROTMU0001_RS02370, glnA, ROTMU0001_RS06155

Subsystem: Alanine, aspartate and glutamate metabolism